Relations of Homo sapiens nitric oxide in HumanCyc, through Pathway Commons
Pathway Commons derived these pairs by rule from the database's reactions. Any PMIDs belong to those reactions, and may not test the pair.

nitric oxide is produced from N(5)-[(hydroxyamino)(imino)methyl]-L-ornithinium(1+).
nitric oxide is used to produce peroxynitrite [PMID 7762673, 8396550, 8908362, 10906340, 11373284, 12446202 and 3 more].
nitric oxide reacts with superoxide [PMID 7762673, 8396550, 8908362, 10906340, 11373284, 12446202 and 3 more].